24a-homo-1,15-dihydroxyergocalciferol
Homo sapiens, Comparative Toxicogenomics Database, MeSH C533599

24a-homo-1,15-dihydroxyergocalciferol results in increased expression of protein:
- CD14, CYP24A1 (PMID 22751936)

Interactions in context:
- 24a-homo-1,15-dihydroxyergocalciferol results in increased expression of and affects the localization of CEBPB protein (PMID 22751936)
- 24a-homo-1,15-dihydroxyergocalciferol results in increased expression of and affects the localization of VDR protein (PMID 22751936)

Effects on cell and tissue processes:
- 24a-homo-1,15-dihydroxyergocalciferol results in increased positive regulation of myeloid leukocyte differentiation, in Myeloid Progenitor Cells, Cell Line, Tumor (PMID 22751936)
